Organism: Drosophila melanogaster

Ligands in cell-cell communication lists:
side: listed by FlyPhoneDB2; high rank; annotation
side-IV: listed by FlyPhoneDB2; high rank; annotation

Receptor: beat-IIa